MNXR149464: ent-kaur-16-ene,[reduced NADPH---hemoprotein reductase]:oxygen oxidoreductase (hydroxylating)

Reaction: ent-kaur-16-ene (MNXM1188) + [Reduced NADPH---hemoprotein reductase] (MNXM728239) + O2 (MNXM735438) = ent-kaur-16-en-19-ol (MNXM1364078) + [Oxidized NADPH---hemoprotein reductase] (MNXM729103) + H2O (WATER)
Not balanced or not checked.
Compounds:
- ent-kaur-16-ene (MNXM1188; chebi:15415), C20H32, charge 0, SMILES C=C1C[C@@]23CC[C@@H]4C(C)(C)CCC[C@@]4(C)[C@@H]2CC[C@@H]1C3
- [Reduced NADPH---hemoprotein reductase] (MNXM728239; keggC:C03024)
- O2 (MNXM735438; chebi:15379), O2, charge 0, SMILES O=O
- ent-kaur-16-en-19-ol (MNXM1364078; chebi:15416), C20H32O, charge 0, SMILES C=C1C[C@@]23CC[C@@H]4[C@](C)(CO)CCC[C@@]4(C)[C@@H]2CC[C@@H]1C3
- [Oxidized NADPH---hemoprotein reductase] (MNXM729103; keggC:C03161)
- H2O (WATER; mnx:WATER), H2O, charge 0, SMILES [H]O[H]
EC numbers: 1.14.14.86 (ent-kaurene monooxygenase)

The same reaction in each source database:
- KEGG R06291 (ent-kaur-16-ene,[reduced NADPH---hemoprotein reductase]:oxygen oxidoreductase (hydroxylating)): ent-Kaurene + [Reduced NADPH---hemoprotein reductase] + Oxygen <=> Kaur-16-en-18-ol + [Oxidized NADPH---hemoprotein reductase] + H2O
